Type: synthetic organic

Targets:
KIT proto-oncogene, receptor tyrosine kinase [KIT] (inhibitor, inhibition; pIC50 6.7; human; PMID 19789626)
KIT proto-oncogene, receptor tyrosine kinase [KIT] (inhibitor, inhibition; pKd 8.1; human; PMID 22037378)
platelet derived growth factor receptor alpha [PDGFRA] (inhibitor, inhibition; pIC50 6.3; human; PMID 19789626)
platelet derived growth factor receptor beta [PDGFRB] (inhibitor, inhibition; pIC50 6.1; human; PMID 19789626)

Ligand: masitinib